Curated chemical-gene interactions, Comparative Toxicogenomics Database
Organism: Homo sapiens

Interactions in context:
- the compound binds to and results in decreased activity of [CHRNA4 protein binds to CHRNB2 protein] (PMID 26063663)
- the compound binds to and results in decreased activity of CHRNA7 protein (PMID 26063663)

Effects on cell and tissue processes:
- the compound affects regulation of skeletal muscle acetylcholine-gated channel clustering, in Embryo, Nonmammalian (PMID 26063663)

Compound: 13,19-didesmethyl spirolide C (MeSH C544516)
